RHEA:62704: glycyldehydrophenylalanine + H2O = 2,3-didehydrophenylalanine + glycine

Left side:
- glycyldehydrophenylalanine [glycyldehydrophenylalanine zwitterion]: CHEBI:145925; formula C11H12N2O3, charge 0; SMILES [NH3+]CC(=O)NC(=Cc1ccccc1)C(=O)[O-]
- H2O [water]: CHEBI:15377; formula H2O, charge 0; SMILES O
Right side:
- 2,3-didehydrophenylalanine [2,3-didehydrophenylalanine zwitterion]: CHEBI:145926; formula C9H9NO2, charge 0; SMILES [NH3+]C(=Cc1ccccc1)C(=O)[O-]
- glycine [glycine zwitterion]: CHEBI:57305; formula C2H5NO2, charge 0; SMILES [NH3+]CC(=O)[O-]
Reaction SMILES (left to right): [NH3+]CC(=O)NC(=CC1=CC=CC=C1)C(=O)[O-].[H]O[H]>>[NH3+]C(=CC1=CC=CC=C1)C(=O)[O-].[NH3+]CC(=O)[O-]
Status: approved, chemically balanced.

Enzymes curated in Swiss-Prot (7 proteins, 7 organisms):
- Homo sapiens (Human): DPEP1, Dipeptidase 1 (P16444; experimental; PMID:2303490, PMID:31442408, PMID:6334084)
- Mus musculus (Mouse): Dpep1, Dipeptidase 1 (P31428; experimental; PMID:31442408)
- Ovis aries (Sheep): DPEP1, Dipeptidase 1 (P43477; experimental; PMID:8054366)
- Sus scrofa (Pig): DPEP1, Dipeptidase 1 (P22412; experimental; PMID:8045301, PMID:8823187)
- Bos taurus (Bovine): DPEP1, Dipeptidase 1 (Q3SZM7; by similarity)
- Oryctolagus cuniculus (Rabbit): DPEP1, Dipeptidase 1 (P31429; by similarity)
- Rattus norvegicus (Rat): Dpep1, Dipeptidase 1 (P31430; by similarity)

Literature: PMID:6334084, PMID:2303490
